Enrichment of fixed SNPs and Indels in an extended Notch pathway
Experimental selection of hypoxia-tolerant Drosophila melanogaster. Dan Zhou, et al. Proc Natl Acad Sci U S A. 2011 Feb 8;108(6):2349-2354. PMC3038716, F2

Enrichment of fixed SNPs and Indels in an extended Notch pathway. The Notch pathway was adapted from KEGG () by adding Notch interactors from the literature to create an expanded Notch signaling pathway. Genes differentially expressed in larva (expression levels from Zhou et al.) () are cyan (up-regulated) or yellow (down-regulated), genes showing no change in expression are gray, and untested genes are white. Genes for which one more SNP and/or indels became fixed are indicated with stars: red for genes located within a hypoxia-selected region and blue for all others.

Text mining of the figure suggests these Drosophila melanogaster genes: Snp, fng, Hs6st, dsh, numb, aph-1, pen-2, Psn, Nct, Su(dx), sgg, Fur2, bon, dx, IP3K2, nej, HDAC4, mam, gro, Su(H), CG6843
